EC 3.10.1.1: N-sulfoglucosamine sulfohydrolase (BRENDA) (part 2 of 2)
Reaction: N-sulfo-D-glucosamine + H2O = D-glucosamine + sulfate

Jones, S.A.; Breen, C.; Heap, F.; Rust, S.; de Ruijter, J.; Tump, E.; Marchal, J.P.; Pan, L.; Qiu, Y.; Chung, J.K.; Nair, N.; Haslett, P.A.; Barbier, A.J.; Wijburg, F.A. A phase 1/2 study of intrathecal heparan-N-sulfatase in patients with mucopolysaccharidosis IIIA (2016), Mol. Genet. Metab., 118, 198-205 .
Organisms: Homo sapiens
Protein: SGSH (P51688)
Function: malfunction (mucopolysaccharidosis IIIA (MPS IIIA, Sanfilippo syndrome type A) is a lysosomal storage disorder caused by a deficiency of the enzyme heparan-N-sulfatase (EC 3.10.1.1), leading to accumulation of the glycosaminoglycan, heparan sulfate, in the lysosomes)
Application: medicine (administration of recombinant human heparan-N-sulfatase via intrathecal drug delivery device appears generally safe and well tolerated in patients with mucopolysaccharidosis IIIA. Treatment results in consistent declines in heparan sulfate in cerebrospinal fluid, suggesting in vivo activity in the relevant anatomical compartment)
Names used: heparan-N-sulfatase; SGSH

Boado, R.J.; Lu, J.Z.; Hui, E.K.; Pardridge, W.M. Reduction in brain heparan sulfate with systemic administration of an IgG Trojan horse-sulfamidase fusion protein in the mucopolysaccharidosis type IIIA mouse (2018), Mol. Pharm., 15, 602-608 .
Organisms: Mus musculus
Protein: Sgsh (Q9JHK6)
Function: malfunction (mucopolysaccharidosis Type IIIA (MPSIIIA, Sanfilippo A syndrome), is an inherited neurodegenerative disease caused by mutations in the lysosomal enzyme, N-sulfoglucosamine sulfohydrolase. Mutations in the SGSH enzyme, the only mammalian heparan N-sulfatase, cause accumulation of lysosomal inclusion bodies in brain cells comprising heparan sulfate glycosaminoglycans. Systemic administration of MPSIIIA mice with the cTfRMAb-SGSH (IgG-SGSH fusion protein, where the IgG domain is a chimeric monoclonal antibody (mAb) against the mouse transferrin receptor (TfR)) fusion protein causes a 70% reduction in brain heparan sulfate, the pathologic glycosaminoglycan of the central nervous system in MPSIIIA)
Names used: SGSH; sulfamidase